iUMNK88_1353: Tryptophan metabolism
Organism: Escherichia coli UMNK88
1 reaction and 1 gene.

1. Tryptophan transaminase (TRPTA), EC 2.6.1.27
   2-Oxoglutarate + L-Tryptophan <-> L-Glutamate + Indolepyruvate C11H8NO3  (cytosol)
   Genes: UMNK88_4910